Disease: CRPC
Species: Homo sapiens
Database: PhosphoSitePlus disease-associated sites

Proteins with increased modification (1):
- NPM1 (nucleophosmin 1): T199-p increased; T237-p increased; T234-p increased; PMID 26993766
